MNXR143303: Phosphatidyllysine Synthase (SA) 2

Reaction: 50 CMP + Phosphatidyllysine SA2 = 50 L-lysine + CDPdiacylglycerol (Saureus)
Not balanced or not checked.
Compounds:
- CMP (MNXM1103302; chebi:60377), C9H12N3O8P, charge -2, SMILES NC1=NC(=O)N([C@@H]2O[C@H](COP(=O)([O-])[O-])[C@@H](O)[C@H]2O)C=C1
- Phosphatidyllysine SA2 (MNXM3697; biggM:plys_SA2)
- L-lysine (MNXM1364268; chebi:32551), C6H15N2O2, charge 1, SMILES [NH3+]CCCC[C@H]([NH3+])C(=O)[O-]
- CDPdiacylglycerol (Saureus) (MNXM90614; biggM:cdpdag_SA)

The same reaction in each source database:
- BiGG PLYSSA_SA2 (Phosphatidyllysine Synthase (SA) 2): CMP C9H12N3O8P + H+ + 0.02 Phosphatidyllysine SA2 = L-Lysine + 0.02 CDPdiacylglycerol (Saureus)
